Pathway: polypeptide chain elongation
Organism: Aspergillus oryzae (strain ATCC 42149 / RIB 40) (Yellow koji mold)

Class: Protein biosynthesis

Member: Elongation factor G, mitochondrial, gene mef1, UniProt Q2UGQ2
  Location: Mitochondrion
  Function: Mitochondrial GTPase that catalyzes the GTP-dependent ribosomal translocation step during translation elongation. During this step, the ribosome changes from the pre-translocational (PRE) to the post-translocational (POST) state as the newly formed A-site-bound peptidyl-tRNA and P-site-bound deacylated tRNA move to the P and E sites, respectively. Catalyzes the coordinated movement of the two tRNA molecules, the mRNA and conformational changes in the ribosome.
  Evidence for the pathway: by sequence model
